Regulon: MYB65 regulon
Species: Arabidopsis thaliana
Database: ATRM (Arabidopsis Transcriptional Regulatory Map)
Regulator gene: AT3G11440, myb domain protein 65

Activated targets (1):
- AMS (AT2G16910), basic helix-loop-helix (bHLH) DNA-binding superfamily protein: PMID 17666023
